Malonyl-CoA = Acetyl-CoA + CO2 ( Pyruvate metabolism )
Source: INOH, through Pathway Commons. Organism: Homo sapiens.
These relations were computed from reaction records, so a cited paper may support only one of the underlying steps. Where INOH names a whole class, such as kinases, every member is listed, tested or not.

Relations between its molecules:
Each of acetyl-CoA, malonyl-CoA is consumed under control of MLYCD.
acetyl-CoA is used to produce malonyl-CoA.
malonyl-CoA is used to produce acetyl-CoA.
MLYCD controls production of acetyl-CoA, malonyl-CoA.
acetyl-CoA reacts with carbon dioxide.

Genes (1): MLYCD
Small molecules (3): acetyl-CoA; carbon dioxide; malonyl-CoA